Left side:
- alpha-maltohexaose [α-maltohexaose]: CHEBI:61953; formula C36H62O31, charge 0; SMILES OC[C@H]1O[C@H](O[C@H]2[C@H](O)[C@@H](O)[C@@H](O[C@H]3[C@H](O)[C@@H](O)[C@@H](O[C@H]4[C@H](O)[C@@H](O)[C@@H](O[C@H]5[C@H](O)[C@@H](O)[C@@H](O[C@H]6[C@H](O)[C@@H](O)[C@@H](O)O[C@@H]6CO)O[C@@H]5CO)O[C@@H]4CO)O[C@@H]3CO)O[C@@H]2CO)[C@H](O)[C@@H](O)[C@@H]1O
- beta-maltose [β-maltose]: CHEBI:18147; formula C12H22O11, charge 0; SMILES OC[C@H]1O[C@H](O[C@H]2[C@H](O)[C@@H](O)[C@H](O)O[C@@H]2CO)[C@H](O)[C@@H](O)[C@@H]1O
Right side:
- alpha-maltoheptaose [α-maltoheptaose]: CHEBI:61954; formula C42H72O36, charge 0; SMILES OC[C@H]1O[C@H](O[C@H]2[C@H](O)[C@@H](O)[C@@H](O[C@H]3[C@H](O)[C@@H](O)[C@@H](O[C@H]4[C@H](O)[C@@H](O)[C@@H](O[C@H]5[C@H](O)[C@@H](O)[C@@H](O[C@H]6[C@H](O)[C@@H](O)[C@@H](O[C@H]7[C@H](O)[C@@H](O)[C@@H](O)O[C@@H]7CO)O[C@@H]6CO)O[C@@H]5CO)O[C@@H]4CO)O[C@@H]3CO)O[C@@H]2CO)[C@H](O)[C@@H](O)[C@@H]1O
- beta-D-glucose [β-D-glucose]: CHEBI:15903; formula C6H12O6, charge 0; SMILES OC[C@H]1O[C@@H](O)[C@H](O)[C@@H](O)[C@@H]1O
Reaction SMILES (left to right): OC[C@H]1O[C@H](O[C@H]2[C@H](O)[C@@H](O)[C@@H](O[C@H]3[C@H](O)[C@@H](O)[C@@H](O[C@H]4[C@H](O)[C@@H](O)[C@@H](O[C@H]5[C@H](O)[C@@H](O)[C@@H](O[C@H]6[C@H](O)[C@@H](O)[C@@H](O)O[C@@H]6CO)O[C@@H]5CO)O[C@@H]4CO)O[C@@H]3CO)O[C@@H]2CO)[C@H](O)[C@@H](O)[C@@H]1O.OC[C@H]1O[C@H](O[C@H]2[C@H](O)[C@@H](O)[C@H](O)O[C@@H]2CO)[C@H](O)[C@@H](O)[C@@H]1O>>OC[C@H]1O[C@H](O[C@H]2[C@H](O)[C@@H](O)[C@@H](O[C@H]3[C@H](O)[C@@H](O)[C@@H](O[C@H]4[C@H](O)[C@@H](O)[C@@H](O[C@H]5[C@H](O)[C@@H](O)[C@@H](O[C@H]6[C@H](O)[C@@H](O)[C@@H](O[C@H]7[C@H](O)[C@@H](O)[C@@H](O)O[C@@H]7CO)O[C@@H]6CO)O[C@@H]5CO)O[C@@H]4CO)O[C@@H]3CO)O[C@@H]2CO)[C@H](O)[C@@H](O)[C@@H]1O.OC[C@H]1O[C@@H](O)[C@H](O)[C@@H](O)[C@@H]1O
Status: approved, chemically balanced.

Literature: PMID:9529892

These participants make up RHEA:29627: alpha-maltohexaose + beta-maltose = alpha-maltoheptaose + beta-D-glucose
